MNXR173748: S-adenosyl-L-methionine:malonyl-CoA O-methyltransferase

Reaction: S-adenosyl-L-homocysteine + Malonyl-[acp] methyl ester = malonyl-CoA + S-adenosyl-L-methionine
Not balanced or not checked.
Compounds:
- S-adenosyl-L-homocysteine (MNXM1102167; chebi:57856), C14H20N6O5S, charge 0, SMILES NC1=NC=NC2=C1N=CN2[C@@H]1O[C@H](CSCC[C@H]([NH3+])C(=O)[O-])[C@@H](O)[C@H]1O
- Malonyl-[acp] methyl ester (MNXM728994; keggC:C19673), C4H5O3S*, charge 0, SMILES [*]SC(=O)CC(=O)OC
- malonyl-CoA (MNXM1106093; chebi:57384), C24H33N7O19P3S, charge -5, SMILES CC(C)(COP(=O)([O-])OP(=O)([O-])OC[C@H]1O[C@@H](N2C=NC3=C2N=CN=C3N)[C@H](O)[C@@H]1OP(=O)([O-])[O-])[C@@H](O)C(=O)NCCC(=O)NCCSC(=O)CC(=O)[O-]
- S-adenosyl-L-methionine (MNXM1363767; chebi:59789), C15H23N6O5S, charge 1, SMILES C[S+](CC[C@H]([NH3+])C(=O)[O-])C[C@H]1O[C@@H](N2C=NC3=C2N=CN=C3N)[C@H](O)[C@@H]1O
EC numbers: 2.1.1.197 (malonyl-[acyl-carrier protein] O-methyltransferase)

The same reaction in each source database:
- ModelSEED rxn16385 (S-adenosyl-L-methionine:malonyl-CoA O-methyltransferase; BioC; R09543; malonyl-CoA O-methyltransferase): S-Adenosyl-L-methionine + Malonyl-CoA = S-Adenosyl-homocysteine + Malonyl-CoA methyl ester
